Organism: Oryza sativa

Steps in order, forming a cycle whose starting point here is arbitrary:

1. Methionine adenosyltransferase
Inputs: L-Met + ATP + H2O
Outputs: AdoMet + Pi + PPi
Takes place in: cytosol
Catalysed by: S-adenosylmethionine synthetases, methionine adenosyltransferase activity (EC 2.5.1.6)
Cytosolic S-adenosyl methionine synthetase catalyzes the reaction of ATP, L-methionine, and H2O to form phosphate, diphosphate, and S-adenosyl-L-methionine.
Where:
  L-Met = L-methionine zwitterion
  AdoMet = S-adenosyl-L-methionine zwitterion
  S-adenosylmethionine synthetases = any of S-adenosylmethionine synthetase (LOC_OS05G04510.1) (SAM1), S-adenosylmethionine synthetase 2 (LOC_OS07G29440.1), S-adenosylmethionine synthetase 2 (LOC_OS01G10940.1) (Os01g0207300), S-adenosylmethionine synthetase (LOC_OS01G18860.1) (METK3), S-adenosylmethionine synthetase (LOC_OS01G22010.1) (SAM2)
Follows, from another pathway: 5-methyltetrahydropteroyltriglutamate--homocysteine S-methyltransferase
Followed by: step 2
Leads on, in another pathway, to: a demethylated methyl acceptor+S-adenosyl-L-methionine+a demethylated methyl acceptor->S-adenosyl-L-homocysteine+a methylated methyl acceptor

2. 1-aminocyclopropane-1-carboxylate synthase
Inputs: AdoMet
Outputs: 5'-methylthioadenosine + 1-aminocyclopropane-1-carboxylate
Takes place in: cytosol
Catalysed by: aminocyclopropane carboxylate synthetase, 1-aminocyclopropane-1-carboxylate synthase activity (EC 4.4.1.14)
Cytosolic 1-amino cyclopropane-1 carboxylate synthetase catalyses the reaction of S-adenosyl-L-methionine to form 1-aminocyclopropane-1-carboxylate and methylthioadenosine.
Where:
  5'-methylthioadenosine = 5'-S-methyl-5'-thioadenosine
  1-aminocyclopropane-1-carboxylate = 1-aminocyclopropanecarboxylic acid
  aminocyclopropane carboxylate synthetase = any of aminocyclopropane carboxylate synthase (LOC_OS04G48850.1) (ACS2), aminocyclopropane carboxylase synthase (LOC_OS01G09700.1) (Os01g0192900), aminocyclopropane carboxylase synthase (LOC_OS05G10780.1), aminocyclopropane carboxylate synthase (LOC_OS05G25490.1) (ACS4), aminocyclopropane carboxylase synthase (LOC_OS03G51740.1) (ACS1)
Followed by: step 3
Leads on, in another pathway, to: 1-aminocyclopropane-1-carboxylate oxidase

3. Methylthioadenosine nucleosidase
Inputs: 5'-methylthioadenosine + H2O
Outputs: 5-methylthioribose + Ade
Takes place in: cytosol
Catalysed by: MTA/SAH nucleosidase (LOC_OS06G02220.1) (Os06g0112200), methylthioadenosine nucleosidase activity (EC 3.2.2.16)
5'-methylthioadenosine is converted into 5-methylthioribose by enzymatic activity of methylthioadenosine nucleosidase.
Where:
  5-methylthioribose = S-methyl-5-thio-D-ribose
  Ade = adenine
Followed by: step 4

4. 5-methylthioribose kinase
Inputs: ATP + 5-methylthioribose
Outputs: ADP + 5-methylthioribose-1-phosphate
Takes place in: cytosol
Catalysed by: S-methyl-5-thioribose kinase, S-methyl-5-thioribose kinase activity (EC 2.7.1.100)
5-methylthioribose is converted into 5-methylthioribose-1-phosphate by enzymatic activity of S-methyl-5-thioribose kinase.
Where:
  5-methylthioribose-1-phosphate = S-methyl-5-thio-alpha-D-ribose 1-phosphate
  S-methyl-5-thioribose kinase = any of methylthioribose kinase (LOC_OS04G57410.1) (MTK2), methylthioribose kinase (LOC_OS04G57400.1) (MTK1)
Followed by: step 5

5. 5-methylthioribose-1-phosphate isomerase
Inputs: 5-methylthioribose-1-phosphate
Outputs: 5-methylthioribulose-1-phosphate
Takes place in: cytosol
Catalysed by: methylthioribose-1-phosphate isomerase (LOC_OS11G11050.1) (IDI2), S-methyl-5-thioribose-1-phosphate isomerase activity (EC 5.3.1.23)
5-methylthioribose-1-phosphate is converted into 5-methylthioribulose-1-phosphate by enzymatic activity of an unknown gene product.
Where:
  5-methylthioribulose-1-phosphate = S-methyl-5-thio-D-ribulose 1-phosphate
Followed by: step 6

6. 5-methylthioribulose-1-phosphate->5-(methylthio)-2,3-dioxopentyl phosphate+2,3-diketo-5-methylthio-1-phosphopentane+H2O
Inputs: 5-methylthioribulose-1-phosphate
Outputs: 5-(methylthio)-2,3-dioxopentyl phosphate + H2O
Takes place in: cytosol
Where:
  5-(methylthio)-2,3-dioxopentyl phosphate = 5-(methylsulfanyl)-2,3-dioxopentyl phosphate
Followed by: step 7

7. 5-(methylthio)-2,3-dioxopentyl phosphate+2,3-diketo-5-methylthio-1-phosphopentane->2-hydroxy-3-keto-5-methylthio-1-phosphopentene
Inputs: 5-(methylthio)-2,3-dioxopentyl phosphate
Outputs: 2-hydroxy-3-keto-5-methylthio-1-phosphopentene
Takes place in: cytosol
Followed by: step 8

8. 2-hydroxy-3-keto-5-methylthio-1-phosphopentene+H2O->1,2-dihydroxy-3-keto-5-methylthiopentene+phosphate
Inputs: 2-hydroxy-3-keto-5-methylthio-1-phosphopentene + H2O
Outputs: 1,2-dihydroxy-3-keto-5-methylthiopentene + Pi
Takes place in: cytosol
Followed by: step 9

9. 1,2-dihydroxy-3-keto-5-methylthiopentene+O2->2-oxo-4-methylthiobutanoate+formate
Inputs: 1,2-dihydroxy-3-keto-5-methylthiopentene + O2
Outputs: 2-oxo-4-methylthiobutanoate + HCOOH
Takes place in: cytosol
1,2-dihydroxy-3-keto-5-methylthiopentene is converted into 2-oxo-4-methylthiobutanoate by enzymatic activity of an unkown gene product.
Where:
  2-oxo-4-methylthiobutanoate = 4-methylthio-2-oxobutanoic acid
  HCOOH = formate
Followed by: step 10

10. 2-oxo-4-methylthiobutanoate+a standard alpha amino acid->L-methionine+a keto acid
Inputs: 2-oxo-4-methylthiobutanoate + a standard alpha amino acid
Outputs: L-Met + a keto acid
Takes place in: cytosol
2-oxo-4-methylthiobutanoate is converted into L-methionine by enzymatic activity of an unknown gene product.
Where:
  a standard alpha amino acid = alpha-amino acid
  a keto acid = oxo carboxylic acid anion
Followed by: step 1

Genes (13): ACS1, ACS2, ACS4, IDI2, LOC_OS05G10780, METK3, MTK1, MTK2, Os01g0192900, Os01g0207300, Os06g0112200, SAM1, SAM2

These steps make up the pathway: Methionine salvage pathway
Plant Reactome R-OSA-1119624; GO: L-methionine salvage (GO:0071267)

Part of: Amino acid metabolism

methionine salvage pathway
Developed by Gramene.org